2-hydroxy-5-oxoprolinate (Homo sapiens): relations recorded in HumanCyc
Pathway Commons derived these pairs by rule from the database's reactions. Any PMIDs belong to those reactions, and may not test the pair.

2-hydroxy-5-oxoprolinate is produced from 2-oxoglutaramate.